Ortholog: FdhD protein
KEGG ortholog K02379
Symbol: fdhD

## Functional classification
- KEGG Orthology (KO) > Not Included in Pathway or Brite > Unclassified: metabolism > Energy metabolism

## Genes in model organisms
- Escherichia coli K-12 MG1655: fdhD
- Bacillus subtilis subsp. subtilis 168: fdhD
- Mycobacterium tuberculosis H37Rv: fdhD
- Pseudomonas aeruginosa PAO1: PA5180

## Cross-references
- COG: COG1526

## References
- Glaser P et al. Identification and isolation of a gene required for nitrate assimilation and anaerobic growth of Bacillus subtilis. J Bacteriol 177:1112-5 (1995) PMID:7860592
- Thome R et al. A sulfurtransferase is essential for activity of formate dehydrogenases in Escherichia coli. J Biol Chem 287:4671-8 (2012) doi:10.1074/jbc.M111.327122
